Pathway: UDP-4-deoxy-4-formamido-beta-L-arabinose biosynthesis
Organism: Sodalis glossinidius (strain morsitans)

Class: Nucleotide-sugar biosynthesis

Sub-pathway: UDP-4-deoxy-4-formamido-beta-L-arabinose from UDP-alpha-D-glucuronate
Step 1 of 3: Bifunctional polymyxin resistance protein ArnA, gene arnA (SG1843), UniProt Q2NRV7, EC 2.1.2.13, 1.1.1.305
  UDP-alpha-D-glucuronate + NAD(+) = UDP-beta-L-threo-pentopyranos-4-ulose + CO2 + NADH [RHEA:24702]
  UDP-4-amino-4-deoxy-beta-L-arabinose + (6R)-10-formyltetrahydrofolate = UDP-4-deoxy-4-formamido-beta-L-arabinose + (6S)-5,6,7,8-tetrahydrofolate + H(+) [RHEA:24706]
  Function: Bifunctional enzyme that catalyzes the oxidative decarboxylation of UDP-glucuronic acid (UDP-GlcUA) to UDP-4-keto-arabinose (UDP-Ara4O) and the addition of a formyl group to UDP-4-amino-4-deoxy-L-arabinose (UDP-L-Ara4N) to form UDP-L-4-formamido-arabinose (UDP-L-Ara4FN). The modified arabinose is attached to lipid A and is required for resistance to polymyxin and cationic antimicrobial peptides.
  Evidence for the pathway: by sequence model
Step 2 of 3: UDP-4-amino-4-deoxy-L-arabinose--oxoglutarate aminotransferase, gene arnB (SG1845), UniProt Q2NRV5, EC 2.6.1.87
  UDP-4-amino-4-deoxy-beta-L-arabinose + 2-oxoglutarate = UDP-beta-L-threo-pentopyranos-4-ulose + L-glutamate [RHEA:24710]
  Cofactors: pyridoxal 5'-phosphate
  Function: Catalyzes the conversion of UDP-4-keto-arabinose (UDP-Ara4O) to UDP-4-amino-4-deoxy-L-arabinose (UDP-L-Ara4N). The modified arabinose is attached to lipid A and is required for resistance to polymyxin and cationic antimicrobial peptides.
  Evidence for the pathway: by sequence model
Step 3 of 3: Bifunctional polymyxin resistance protein ArnA, gene arnA (SG1843), UniProt Q2NRV7, EC 2.1.2.13, 1.1.1.305
  UDP-alpha-D-glucuronate + NAD(+) = UDP-beta-L-threo-pentopyranos-4-ulose + CO2 + NADH [RHEA:24702]
  UDP-4-amino-4-deoxy-beta-L-arabinose + (6R)-10-formyltetrahydrofolate = UDP-4-deoxy-4-formamido-beta-L-arabinose + (6S)-5,6,7,8-tetrahydrofolate + H(+) [RHEA:24706]
  Evidence for the pathway: by sequence model
